# 5'-Guanylylmethylenebisphosphonate
KEGG compound C06500
Also called: 5'-Guanosyl-methylene-triphosphate

Properties:
* Formula: C11H18N5O13P3
* Exact mass: 521.0114
* Mol weight: 521.21

Cross-references:
* CAS: 13912-93-1
* PubChem: 8731
* ChEBI: 1963
* PDB-CCD: GCP[PDBj]
* J-GLOBAL: J152.191H
